Organism: Homo sapiens

Regulation collected from pathway and interaction resources:
CSNK2A1 (Casein kinase II subunit alpha) acts on [this gene product] [HPRD, PhosphoPoint; PMID 10350657]
AR (Androgen receptor) regulates transcription of [this gene product] [HTRIdb; PMID 20610535]
Binding partners, no direction known: EWSR1 [HPRD, SPIKE; PMID 16189514, 16713569]; SMAD3 [HPRD, SPIKE; PMID 15231748, 16189514]

Intercellular roles and location: intracellular

Target: CFDP1
Identifier: Q9UEE9
Protein name: Heterochromatin-stabilizing protein CFDP1